Caption: General biosynthetic pathway of flavonoids.
Paper: Flavonoids from the Genus Euphorbia: Isolation, Structure, Pharmacological Activities and Structure–Activity Relationships. Douglas Kemboi Magozwi, et al. Pharmaceuticals (Basel). 2021 May;14(5):428. PMC8147481, F1
Pathway figure: Flavonoids from the Genus Euphorbia: Isolation, Structure, Pharmacological Activities and Structure–Activity Relationships
